Regulon: NadQ regulon
Species: Neisseria meningitidis MC58
Database: RegPrecise 3
Biological process: NAD biosynthesis
Regulator family: NadQ
Regulator locus tag: NMB0395
Regulog: NadQ - Various betaproteobacteria
Regulator type: Transcription factor
Regulation mode: repressor
Size: 5 genes in 2 operons
Method: comparative genomics reconstruction; positions are relative to the first gene's start codon

Regulated operons:
Operon nadQ-nadC
  Site: TTATGCTCAACTTGAGTATAA at -132 (score 6.5)
  nadQ (NMB0395): Transcriptional regulator of NAD metabolism, COG4111 family
  nadC (NMB0396): Quinolinate phosphoribosyltransferase [decarboxylating] (EC 2.4.2.19)
Operon nadA-NMB0393-nadB
  Site: TTATACTCAAGTTGAGCATAA at -90 (score 6.5)
  nadA (NMB0394): Quinolinate synthetase (EC 4.1.99.-)
  NMB0393: Ethidium bromide-methyl viologen resistance protein EmrE
  nadB (NMB0392): L-aspartate oxidase (EC 1.4.3.16)
